Nitrogen metabolism in Frankia alni (strain DSM 45986 / CECT 9034 / ACN14a)

Class: Nitrogen metabolism

Member: Peroxynitrite isomerase, gene FRAAL0948, UniProt Q0RS51, EC 5.99.-.-
  peroxynitrite => nitrate [RHEA:63116]
  Cofactors: heme b
  Evidence for the pathway: by sequence model
